OptFlux repository model iAbaylyiV4: 2-methylcitrate cycle II
Organism: Acinetobacter baylyi ADP1
2 reactions and 2 genes.
The model file names no subsystems; reactions are grouped by the subsystem or pathway that their identifiers have in BiGG, VMH, KEGG or MetaCyc, so a group may be only a fragment of its pathway.

reaction | equation | compartment | EC | gene rule | PMID
METHYLISOCITRATE-LYASE-RXN: methylisocitrate lyase | methylisocitrate → pyruvate + succinate | cytosol | - | prpB | -
2-METHYLCITRATE-SYNTHASE-RXN: 2-methylcitrate synthase | oxaloacetate + propionyl-coa + h2o → CoA + 2-methylcitrate | cytosol | - | prpC | -

Genes: prpB, prpC